Curated chemical-gene interactions, Comparative Toxicogenomics Database
Organism: Danio rerio

Effects on cell and tissue processes:
- the compound results in increased chemosensory behavior (PMID 29499247)
- the compound results in increased positive regulation of locomotion involved in locomotory behavior (PMID 29499247)
- [bisphenol F results in increased steroid metabolic process] which results in decreased abundance of the compound, in Brain (PMID 36030852)

Compound: Dehydroepiandrosterone Sulfate (MeSH D019314)
